Activation, PTGS-1 (Prostaglandin-endoperoxide synthase 1) leads to Increase, mucous
Key event relationship 1482, AOP-Wiki
Upstream event: Activation, PTGS-1 (Prostaglandin-endoperoxide synthase 1)
Downstream event: Increase, mucous

Part of:
- Gastric ulcer formation (AOP 217)